Source: MiMeDB, the Microbial Metabolites Database

Reactions (main precursor => main product):
Guanosine diphosphate mannose => Guanosine diphosphate; enzyme: Chitobiosyldiphosphodolichol beta-mannosyltransferase; found in 1 microbe; source PathBank
Guanosine diphosphate mannose => Guanosine diphosphate; enzyme: Alpha-1,3/1,6-mannosyltransferase ALG2; found in 1 microbe
Guanosine diphosphate mannose => Guanosine diphosphate; enzyme: Alpha-1,3/1,6-mannosyltransferase ALG2; found in 1 microbe; source PathBank
Guanosine diphosphate mannose => Guanosine diphosphate; enzyme: GDP-Man:Man(3)GlcNAc(2)-PP-Dol alpha-1,2-mannosyltransferase; found in 1 microbe; source PathBank
Guanosine diphosphate mannose => Guanosine diphosphate; enzyme: Dolichol-phosphate mannosyltransferase; found in 1 microbe
(Mannosyl)5-(N-acetylglucosaminyl)2-diphosphodolichol => Dolichol phosphate; enzyme: Dol-P-Man:Man(5)GlcNAc(2)-PP-Dol alpha-1,3-mannosyltransferase; found in 1 microbe; source PathBank
(Mannosyl)6-(N-acetylglucosaminyl)2-diphosphodolichol => Dolichol phosphate; enzyme: Alpha-1,2-mannosyltransferase ALG9; found in 1 microbe
(Mannosyl)7-(N-acetylglucosaminyl)2-diphosphodolichol => Dolichol phosphate; enzyme: Dol-P-Man:Man(7)GlcNAc(2)-PP-Dol alpha-1,6-mannosyltransferase; found in 1 microbe
(Mannosyl)8-(N-acetylglucosaminyl)2-diphosphodolichol => Dolichol phosphate; enzyme: Alpha-1,2-mannosyltransferase ALG9; found in 1 microbe
N,N'-diacetylchitobiosyldiphosphodolichol => Guanosine diphosphate; enzyme: Chitobiosyldiphosphodolichol beta-mannosyltransferase; found in 9 microbes, among them Trichophyton benhamiae, Schizosaccharomyces pombe, Saccharomyces cerevisiae, Candida albicans, Debaryomyces hansenii, Yarrowia lipolytica, Kluyveromyces lactis, Candida glabrata, Eremothecium gossypii; source RHEA
L-Serine => dolichyl phosphate; enzyme: Probable dolichyl-phosphate-mannose--protein mannosyltransferase; found in 19 microbes, among them Mycolicibacterium smegmatis, Mycobacterium tuberculosis, Corynebacterium glutamicum, Schizosaccharomyces pombe, Candida albicans, Saccharomyces cerevisiae; source RHEA
Guanosine diphosphate mannose => Guanosine diphosphate; enzyme: Dolichol-phosphate mannosyltransferase; found in 1 microbe, among them Saccharomyces cerevisiae; source RHEA
Guanosine diphosphate mannose => Guanosine diphosphate; enzyme: Alpha-1,3/1,6-mannosyltransferase ALG2; found in 10 microbes, among them Saccharomyces cerevisiae, Candida albicans, Debaryomyces hansenii, Yarrowia lipolytica, Kluyveromyces lactis, Candida glabrata, Eremothecium gossypii, Neurospora crassa, Schizosaccharomyces pombe; source RHEA
Guanosine diphosphate mannose => Guanosine diphosphate; enzyme: GDP-Man:Man(3)GlcNAc(2)-PP-Dol alpha-1,2-mannosyltransferase; found in 9 microbes, among them Schizosaccharomyces pombe, Saccharomyces cerevisiae, Candida albicans, Debaryomyces hansenii, Yarrowia lipolytica, Kluyveromyces lactis, Candida glabrata, Eremothecium gossypii, Neurospora crassa; source RHEA
Guanosine diphosphate mannose => Guanosine diphosphate; enzyme: Phosphatidyl-myo-inositol mannosyltransferase; found in 6 microbes, among them Mycobacterium smegmatis, freudenreichii, Mycobacterium leprae, Mycobacterium tuberculosis, Mycobacterium bovis; source RHEA
Guanosine diphosphate mannose => Guanosine diphosphate; enzyme: GDP-mannose-dependent alpha-(1-6)-phosphatidylinositol monomannoside mannosyltransferase; found in 4 microbes, among them Mycobacterium smegmatis, Mycobacterium tuberculosis, Corynebacterium glutamicum; source RHEA
L-Threonine => dolichyl phosphate; enzyme: Probable dolichyl-phosphate-mannose--protein mannosyltransferase; found in 19 microbes, among them Mycolicibacterium smegmatis, Mycobacterium tuberculosis, Corynebacterium glutamicum, Schizosaccharomyces pombe, Candida albicans, Saccharomyces cerevisiae; source RHEA

Reaction type: Transfer of a mannosyl group